Complex: High-throughput cluster 211
Organism: Saccharomyces cerevisiae S288C
Source: YHTP2008, clusters from affinity purification and mass spectrometry

Subunits:
- RAV1
- RAV2
- SKP1

Related known complex: RAVE complex